Relations of Homo sapiens TRAF3IP2-AS1 in Comparative Toxicogenomics Database, through Pathway Commons
Pathway Commons computed the links between genes from records about chemicals. Many just mean that two genes share a chemical or a treatment in the cited papers.

TRAF3IP2-AS1 has its expression controlled by NOG [PMID 27188386].
TRAF3IP2-AS1 is affected by Aflatoxin B2 alpha [PMID 30157460]; benzo[a]pyrene [PMID 30157460]; bisphenol A [PMID 33670352]; dorsomorphin [PMID 27188386]; entinostat [PMID 27188386]; ethyl methanesulfonate [PMID 23649840]; methyl methanesulfonate [PMID 23649840]; nickel atom [PMID 24768652, 25583101]; phenylmercury acetate [PMID 26272509, 27188386]; sodium arsenite [PMID 34032870]; thimerosal [PMID 27188386]; trichostatin A [PMID 26272509, 27188386]; valproic acid [PMID 23179753, 24383497, 24935251, 25979313, 26272509, 27188386 and 1 more]; vorinostat [PMID 27188386].